Interaction Between Intracellular Energy Metabolism and Signaling Pathways During Osteogenesis
The Interaction Between Intracellular Energy Metabolism and Signaling Pathways During Osteogenesis. Jiapeng Ye, et al. Front Mol Biosci. 2021;8:807487. PMC8832142, F1

Signal pathway that affects metabolic pathways in osteoblast. The HIF stimulates glycolysis and inhibits oxidative phosphorylation. The Wnt signaling pathway and PTH stimulate glycolysis and inhibit oxidative phosphorylation through mTORC2 and promote the ß-oxidation of fatty acids. Notch signaling pathway and ERRα stimulate the expression of respiratory chain complex and promote mitochondrial OXPHOS. The Wnt signaling pathway and ERRα stimulates GLS expression, thereby promoting the conversion of glutamine to α-kg into the TCA cycle. The HIF signaling pathway promotes glycolysis flux and inhibits TCA cycling and reduces ROS production.

Possible Homo sapiens genes, matched automatically to the figure's text: PTH, VHL, LDHA, GLS, MT-ND4
Possible Mus musculus genes, matched automatically to the figure's text: Pth, Vhl, Ldha, Gls, mt-Nd4, nd
